MNXR116735: human endogenous retrovirus K endopeptidase

Reaction: a mature P17 matrix + a p24 capsid protein = an authentic SQNY-PIVQ cleavage site + H2O
Not balanced or not checked.
Compounds:
- a mature P17 matrix (MNXM19252; metacycM:Mature-P17-Matrix)
- a p24 capsid protein (MNXM20248; metacycM:P24-Capsid-Proteins)
- an authentic SQNY-PIVQ cleavage site (MNXM21828; metacycM:SQNYPIVQ-Cleavage-Sites)
- H2O (WATER; mnx:WATER), H2O, charge 0, SMILES [H]O[H]
EC numbers: 3.4.23.50 (human endogenous retrovirus K endopeptidase)

The same reaction in each source database:
- MetaCyc RXN-11145: H2O + an authentic SQNY-PIVQ cleavage site => a mature P17 matrix + a p24 capsid protein
- ModelSEED rxn41722: H2O + SQNYPIVQ-Cleavage-Sites = Mature-P17-Matrix + P24-Capsid-Proteins
